Type: protein
Organism: Homo sapiens

Curated causal relations that act on it:
KLHL42 (Kelch-like protein 42) destabilizes [this protein] by polyubiquitination at Lys84 (MDTLSDLkMKEYKRS).
  Evidence (PMID 32071084; Homo sapiens, lung fibroblast): PPP2R5ϵ is a KLHL42 substrate and affects TGF-β signaling in SSc. Lys-84 is a candidate ubiquitin acceptor site within PPP2R5ϵ.

Regulated entity: PPP2R5E
Identifier: Q16537
Protein name: Serine/threonine-protein phosphatase 2A 56 kDa regulatory subunit epsilon isoform